# (GalNAc)1 (LRha)3
KEGG glycan G08550

## Properties
* Mass: 659.6
* Composition: (GalNAc)1 (LRha)3

## Cross-references
* CCSD
* GlyTouCan: G88555FO
* JCGGDB: JCGG-STR014074
